# oleate hydratase
KEGG ortholog K10254
Symbol: ohyA, sph
EC: 4.2.1.53

[Functional classification]
KEGG Orthology (KO) > Not Included in Pathway or Brite > Unclassified: metabolism > Enzymes with EC numbers
Enzymes > 4. Lyases > 4.2  Carbon-oxygen lyases > 4.2.1  Hydro-lyases > 4.2.1.53  oleate hydratase

[Cross-references]
COG: COG4716
GO: 0050151

[References]
Volkov A et al. Myosin cross-reactive antigen of Streptococcus pyogenes M49 encodes a fatty acid double bond hydratase that plays a role in oleic acid detoxification and bacterial virulence. J Biol Chem 285:10353-61 (2010) doi:10.1074/jbc.M109.081851
